L-ascorbate biosynthesis VI (plants, myo-inositol pathway)

Organisms with evidence: Arabidopsis thaliana, Mus musculus, Rattus norvegicus, Mycobacterium tuberculosis H37Rv
Source: MetaCyc

Identifier: PWY-8142
Synonyms: L-ascorbic acid biosynthesis VI
Pathway class: Ascorbate Biosynthesis
Expected taxonomic range: Viridiplantae

Steps:
1. oxygen + myo-inositol => aldehydo-D-glucuronate + H+ + H2O (EC 1.13.99.1; MYO-INOSITOL-OXYGENASE-RXN)
   enzyme: myo-inositol oxygenase [Arabidopsis thaliana], encoded by MIOX1 (At1g14520), MIOX4 (At4g26260), MIOX2
   enzyme: myo-inositol oxygenase, gene not recorded
2. aldehydo-D-glucuronate + NADPH + H+ => L-gulonate + NADP+ (EC 1.1.1.19; GLUCURONATE-REDUCTASE-RXN)
   enzyme: D-glucuronate reductase [Mus musculus], encoded by Akr1a4 (Q9JII6); activated by 2-deoxy-D-glucose (allosteric); located in cytosol
3. L-gulonate + H+ <=> L-gulono-1,4-lactone + H2O (EC 3.1.1.17; RXN-8783)
   enzyme: gluconolactonase [Mus musculus], encoded by Rgn (Q64374)
   enzyme: gluconolactonase [Rattus norvegicus], encoded by Rgn (Q03336); cofactors: Zn2+, Mn2+
4. L-gulono-1,4-lactone + 2 oxidized c-type cytochrome => L-ascorbate + 2 reduced c-type cytochrome + 3 H+ (EC 1.3.2.M1; RXN-14395)
   enzyme: L-gulono-1,4-lactone dehydrogenase [Mycobacterium tuberculosis], encoded by Rv1771; cofactors: FAD

Genes (6): MIOX1, MIOX4, MIOX2, Akr1a4, Rgn, Rv1771
